Transcription factor: PATZ1 (POZ/BTB and AT hook containing zinc finger 1)
Species: Homo sapiens
Database: HTRIdb
Content: experimentally verified transcription factor binding to human genes, grouped by technique and paper

Chromatin Immunoprecipitation, PMID 19340300 (1):
CDKN2A
